Automatic matches of the figure's words to Homo sapiens gene names (unchecked): DROSHA, RAN, TARBP2, AGO2

Caption: The miRNA biogenesis and function. miRNA genes are transcribed by RNA polymerase II (Pol II) to form long primary miRNAs (pri-miRNAs). pri-miRNA is processed by RNase III Drosha and DiGeorge syndrome critical region 8 (DGCR8), yielding a hairpin-shaped miRNA precursor (pre-miRNA) with the length of roughly 70 nucleotides. The pre-miRNA is exported from the nucleus into the cytoplasm by Exportin 5/Ran-GTP (GTP binding RAN, member RAS oncogene family). In cytoplasm, pre-miRNA is further processed by Dicer1, an RNase III enzyme, resulting in an imperfect miRNA:miRNA* (the star strand) duplex. The mature miRNA forms miRNA-induced silencing complex (miRISC) together with Argonaute (Ago). Mature miRNA then guides miRISC to find its complementary binding sites, usually within the 3′ untranslated region (UTR) of target mRNA, where additional proteins, such as trinucleotide repeat containing 6 (Tnrc6) and deadenylation complexes, are recruited. This eventually leads to translational repression or deadenylation and mRNA degradation. PABP1, poly (A)–binding protein 1; TARBP2, TAR (HIV transactivation response element) RNA binding protein 2.
Paper: The Roles of MicroRNAs and Protein Components of the MicroRNA Pathway in Lung Development and Diseases. Leah Cushing, et al. Am J Respir Cell Mol Biol. 2015 Apr;52(4):397-408. PMC4491123, Figure 1
Pathway figure: The miRNA biogenesis and function
